formylmethanofuran--tetrahydromethanopterin N-formyltransferase
Rhea reaction RHEA:18061

Enzyme classification: EC 2.3.1.101, formylmethanofuran--tetrahydromethanopterin N-formyltransferase
Equation: N-formylmethanofuran + 5,6,7,8-tetrahydromethanopterin + H(+) = N(5)-formyl-5,6,7,8-tetrahydromethanopterin + methanofuran
Left side:
- N-formylmethanofuran [N-formylmethanofuran(5−)]: CHEBI:57727; formula C35H39N4O16, charge -5; SMILES O=CNCc1cc(COc2ccc(CCNC(=O)CC[C@H](NC(=O)CC[C@H](NC(=O)CC[C@H](C(=O)[O-])[C@@H](CCC(=O)[O-])C(=O)[O-])C(=O)[O-])C(=O)[O-])cc2)co1
- 5,6,7,8-tetrahydromethanopterin [5,6,7,8-tetrahydromethanopterin(3−)]: CHEBI:58103; formula C30H42N6O16P, charge -3; SMILES C[C@@H]1Nc2nc(N)[nH]c(=O)c2N[C@H]1[C@@H](C)Nc1ccc(C[C@H](O)[C@H](O)[C@H](O)CO[C@H]2O[C@H](COP(=O)([O-])O[C@@H](CCC(=O)[O-])C(=O)[O-])[C@@H](O)[C@H]2O)cc1
- H(+) [hydron]: CHEBI:15378; formula H, charge 1; SMILES [H+]
Right side:
- N(5)-formyl-5,6,7,8-tetrahydromethanopterin [N5-formyl-5,6,7,8-tetrahydromethanopterin(3−)]: CHEBI:58018; formula C31H42N6O17P, charge -3; SMILES C[C@@H]1Nc2nc(N)[nH]c(=O)c2N(C=O)C1[C@@H](C)Nc1ccc(C[C@H](O)[C@H](O)[C@H](O)CO[C@H]2O[C@H](COP(=O)([O-])O[C@@H](CCC(=O)[O-])C(=O)[O-])[C@@H](O)[C@H]2O)cc1
- methanofuran [methanofuranate(4−)]: CHEBI:58151; formula C34H40N4O15, charge -4; SMILES [NH3+]Cc1cc(COc2ccc(CCNC(=O)CC[C@H](NC(=O)CC[C@H](NC(=O)CC[C@H](C(=O)[O-])[C@@H](CCC(=O)[O-])C(=O)[O-])C(=O)[O-])C(=O)[O-])cc2)co1
Reaction SMILES (left to right): O=CNCC1=CC(COC2=CC=C(CCNC(=O)CC[C@H](NC(=O)CC[C@H](NC(=O)CC[C@H](C(=O)[O-])[C@@H](CCC(=O)[O-])C(=O)[O-])C(=O)[O-])C(=O)[O-])C=C2)=CO1.[H][C@@]1([C@@H](C)NC2=CC=C(C[C@H](O)[C@H](O)[C@H](O)CO[C@H]3O[C@H](COP(=O)([O-])O[C@@H](CCC(=O)[O-])C(=O)[O-])[C@@H](O)[C@H]3O)C=C2)NC2=C(N=C(N)NC2=O)N[C@H]1C.[H+]>>[H][C@](O)([C@@]([H])(O)CC1=CC=C(N[C@]([H])(C)C2N(C=O)C3=C(N=C(N)NC3=O)N[C@@]2([H])C)C=C1)[C@]([H])(O)CO[C@H]1O[C@H](COP(=O)([O-])O[C@@]([H])(CCC(=O)[O-])C(=O)[O-])[C@@H](O)[C@H]1O.[NH3+]CC1=CC(COC2=CC=C(CCNC(=O)CC[C@H](NC(=O)CC[C@H](NC(=O)CC[C@H](C(=O)[O-])[C@@H](CCC(=O)[O-])C(=O)[O-])C(=O)[O-])C(=O)[O-])C=C2)=CO1
Status: approved, chemically balanced.
Gene Ontology function: GO:0030270 formylmethanofuran-tetrahydromethanopterin N-formyltransferase activity
Cross-references: KEGG R03390

Enzymes curated in Swiss-Prot (13 proteins, 13 organisms):
- Methanopyrus kandleri (strain AV19 / DSM 6324 / JCM 9639 / NBRC 100938): ftr, Formylmethanofuran--tetrahydromethanopterin formyltransferase (Q49610; experimental; PMID:11054114, PMID:1483480, PMID:7601152)
- Methylorubrum extorquens (strain ATCC 14718 / DSM 1338 / JCM 2805 / NCIMB 9133 / AM1) (Methylobacterium extorquens): ffsA, Formyltransferase/hydrolase complex subunit D (Q49118; experimental; PMID:11532013, PMID:12123819)
- Archaeoglobus fulgidus (strain ATCC 49558 / DSM 4304 / JCM 9628 / NBRC 100126 / VC-16): ftr, Formylmethanofuran--tetrahydromethanopterin formyltransferase (O28076; by sequence model)
- Methanocaldococcus jannaschii (strain ATCC 43067 / DSM 2661 / JAL-1 / JCM 10045 / NBRC 100440) (Methanococcus jannaschii): ftr, Formylmethanofuran--tetrahydromethanopterin formyltransferase (Q57766; by sequence model)
- Methanococcoides burtonii (strain DSM 6242 / NBRC 107633 / OCM 468 / ACE-M): ftr, Formylmethanofuran--tetrahydromethanopterin formyltransferase (Q12VA6; by sequence model)
- Methanosarcina acetivorans (strain ATCC 35395 / DSM 2834 / JCM 12185 / C2A): ftr, Formylmethanofuran--tetrahydromethanopterin formyltransferase (Q8TUQ5; by sequence model)
- Methanosarcina barkeri (strain Fusaro / DSM 804): ftr, Formylmethanofuran--tetrahydromethanopterin formyltransferase (P55301; by sequence model)
- Methanosarcina mazei (strain ATCC BAA-159 / DSM 3647 / Goe1 / Go1 / JCM 11833 / OCM 88) (Methanosarcina frisia): ftr, Formylmethanofuran--tetrahydromethanopterin formyltransferase (Q8PXA1; by sequence model)
- Methanothermobacter thermautotrophicus (strain ATCC 29096 / DSM 1053 / JCM 10044 / NBRC 100330 / Delta H) (Methanobacterium thermoautotrophicum): ftr, Formylmethanofuran--tetrahydromethanopterin formyltransferase (P21348; by sequence model)
- Methanothermus fervidus (strain ATCC 43054 / DSM 2088 / JCM 10308 / V24 S): ftr, Formylmethanofuran--tetrahydromethanopterin formyltransferase (Q49168; by sequence model)
- Methylobacillus flagellatus (strain ATCC 51484 / DSM 6875 / VKM B-1610 / KT): ffsA, Formylmethanofuran--tetrahydromethanopterin formyltransferase (Q1H0Q5; by sequence model)
- Methylococcus capsulatus (strain ATCC 33009 / NCIMB 11132 / Bath): ffsA, Formylmethanofuran--tetrahydromethanopterin formyltransferase (Q9ADT1; by sequence model)
- Rhodopirellula baltica (strain DSM 10527 / NCIMB 13988 / SH1): ffsA, Formylmethanofuran--tetrahydromethanopterin formyltransferase (Q7UKZ8; by sequence model)

Literature: PMID:3097011, PMID:12123819, PMID:11532013
